Pathway figure: Peroxisomal lipid synthesis is required for maintaining neutrophil viability and membrane integrity
Paper: Structural and functional roles of ether lipids. John M. Dean, et al. Protein Cell. 2018 Feb;9(2):196-206. PMC5818364, F3
Text mining of the figure suggests these Homo sapiens genes: PLA2G15, ACSS2, ACCS, ACY1, FAS, FASN, ABCD3

Caption: Peroxisomal lipid synthesis is required for maintaining neutrophil viability and membrane integrity. In healthy neutrophils, fatty acid synthase (FAS) and PexRAP participate in peroxisomal lipid synthesis, including the generation of ether-linked phospholipids that are incorporated into the plasma membrane, contributing to membrane integrity. Genetic ablation of FAS or PexRAP disrupts the lipid synthetic pathway, leading to a preferential loss of ether-linked phospholipids in neutrophils. This alters membrane stability, leading to the activation of ER stress, increased apoptosis, and ultimately neutropenia
